Curated chemical-gene interactions, Comparative Toxicogenomics Database
Organism: Sebastiscus marmoratus

The compound results in decreased expression of mRNA:
- FSHB, LHB (PMID 22029749)

Compound: phenanthrene (MeSH C031181)
